Caption: Role of oxidative stress in the regulation of muscle atrophy. A. High levels of ROS downregulate the PI3K-Akt-mTORC1 axis by several mechanisms including a decline of Akt phosphorylation, the repression of mTORC1 and the inhibition of 4E-BP1 and S6K1 phosphorylation which are essential for protein synthesis. B. ROS activate caspase-3 through the activation of caspase-12 (extrinsic apoptotic pathway) or caspase 9 (intrinsic apoptotic pathway). Calpains also contribute to apoptosis through caspase-12 activation and promoting EndoG pro-apoptotic factor release from mitochondria. C. ROS up-regulate the ubiquitin proteasome system by increasing the gene expression of MuRF-1 and MAFbx by FoxO3 dephosphorylation and NF-κB activation. D. Oxidative stress promotes the activation of calpains by cytosolic Ca+2 increase. E. Activation or inhibition of autophagy depends on the sub-cellular ROS localization. Nox2-derived ROS lead to the activation of SCR-PI3K-Akt pathway and inhibit autophagy. However, mitochondrial ROS activate autophagy by i) inducing FoXO3 nuclear translocation, due to the Akt-mTOR pathway inhibition, which leads to autophagy related genes expression; ii) repressing mTORC1 by ATM activation which increases ULK activity; iii) inducing p38/p53; iv) inactivating ATG4 which prevents the premature cleavage of LC3.
Paper: Redox modulation of muscle mass and function. M.C. Gomez-Cabrera, et al. Redox Biol. 2020 Aug;35:101531. PMC7284907, F3
Pathway figure: Role of oxidative stress in the regulation of muscle atrophy
